MNXR200815: reaction in the MetaNetX namespace

Reaction: holo-[ACP] (MNXM1091285) + dehydrocitreoisocoumarin (MNXM1119271) + H2O (WATER) = 3,5,7,9,11,13-hexaoxotetradecanoyl-[ACP] (MNXM1563204)
Not balanced or not checked.

The same reaction in each source database:
- Rhea 64492: 3,5,7,9,11,13-hexaoxotetradecanoyl-[ACP] = dehydrocitreoisocoumarin + holo-[ACP] + H2O
